Caption: Total synthesis of rac-salinosporamide A (3)
Paper: Concise Total Synthesis of (±)-Salinosporamide A, (±)-Cinnabaramide A, and Derivatives via a Bis-Cyclization Process: Implications for a Biosynthetic Pathway?. Gil Ma, et al. Org Lett. ;9(11):2143-2146. PMC2518687, S3
Pathway figure: Total synthesis of rac-salinosporamide A (3)
